Curated chemical-gene interactions, Comparative Toxicogenomics Database
Organism: Rattus norvegicus

Effects on cell and tissue processes:
- the compound results in increased positive regulation of estradiol secretion, in Granulosa Cells (PMID 29899696)

Compound: 3,5-dicaffeoylquinic acid (MeSH C100434)
